Organism: Homo sapiens

Ligands in cell-cell communication lists:
AXL (Tyrosine-protein kinase receptor UFO): listed by HPMR (via LIANA); most lists have ligand and receptor the other way round
MERTK (Tyrosine-protein kinase Mer): listed by HPMR (via LIANA); most lists have ligand and receptor the other way round
TYRO3 (Tyrosine-protein kinase receptor TYRO3): listed by HPMR (via LIANA); most lists have ligand and receptor the other way round

Receptor: GAS6
Protein name: Growth arrest-specific protein 6